Reaction: H+ + NADPH + N-Ethylmaleimide <-> NADP+ + Reduced N-ethylmaleimide (SABIO-RK)
MetaNetX Reaction: MNXR133217

Bacillus subtilis: NADPH dehydrogenase (EC 1.6.99.1), namA (P54550). Source: Structural and functional impairment of an Old Yellow Enzyme homologue upon affinity tag incorporation (PMID 15249051).
  N-Ethylmaleimide + NADPH + H+ => NADP+ + Reduced N-ethylmaleimide; recombinant; pH 7.5, 25 °C; Km(N-Ethylmaleimide) 0 to 1e-06 M, concentration(unknown compound) 1.03e-07 M, kcat 0.75 s^-1, concentration(NADPH) 0.0001 M